MNXR178600: RXNQT-4146.c

Reaction: beta-D-fructose 1,6-bisphosphate (MNXM1364229) = HBP (MNXM526193)
Not balanced or not checked.

The same reaction in each source database:
- ModelSEED rxn28903 (RXNQT-4146.c): 4 H+ + beta-D-Fructose 1,6-bisphosphate = HBP
